Pathway figure: Amino acid metabolism in skeletal cells
Paper: Amino acid metabolism in skeletal cells. Claire-Sophie Devignes, et al. Bone Rep. 2022 Dec;17:101620. PMC9475269, F3
Possible Homo sapiens genes, matched automatically to the figure's text: SOX9, GLS, ACAN

Caption: Metabolism and function of amino acids in chondrocytes. Scheme showing the main cellular processes (in green boxes) supported by amino acids in chondrocytes. Dotted lines indicate a pathway consisting of several reactions. Key enzymes are in italic. Transcription factors that promote the expression of amino acid transporters or metabolic enzymes are depicted in red. Abbreviations: 1C: one-carbon metabolism, 3PG: 3-phosphoglycerate, Acan: aggrecan, Ac-CoA: acetyl-CoA, αKG: α-ketoglutarate, Col2: type 2 collagen, (N)EAA: (non-)essential amino acid, ETC: electron transport chain, GLS: glutaminase, GSH: glutathione, HAT: histone acetyl transferase, PPP: pentose phosphate pathway, ROS: reactive oxygen species, TCA: tri-carboxylic acid cycle. Three-letter abbreviations are defined in .
